Kinetic measurements of one enzymatic reaction
Shigella flexneri: Acting on phosphates (EC 4.2.3), ospF (Q8VSP9). Source: Structural insights into the enzymatic mechanism of the pathogenic MAPK phosphothreonine lyase (PMID 18060821).
  - forward direction; rate law Michaelis-Menten; recombinant; pH 7.4, 30 °C; kcat/Km(GTSFMM-pT-G-pY-VVTR) 3359 ± 226 M^-1 s^-1, Km(GTSFMM-pT-G-pY-VVTR) 0.0001109 ± 1.56e-05 M, kcat 0.37 ± 0.03 s^-1

Reaction: H2O + GTSFMM-pT-G-pY-VVTR <-> Phosphate + GTSFMMTG-pY-VVTR (SABIO-RK)